aroclor 1221
Rattus norvegicus, Comparative Toxicogenomics Database, MeSH C032739

Aroclor 1221 results in increased expression of mRNA:
- Esr1, Fshb, Lhb (PMID 37127253)
- Drd2, Oprm1 (PMID 26620572)
- Gabbr1, Igf1 (PMID 21277884)

Aroclor 1221 results in decreased expression of mRNA:
- Avpr1a, Esr1, Oprm1, Oxtr (PMID 26620572)
- Ar, Tgfb1 (PMID 21190954)

Aroclor 1221 results in increased expression of protein:
- Esr1 (PMID 37127253)
- Mki67 (PMID 37400041)

Aroclor 1221 results in decreased expression of protein:
- Fos, Kiss1 (PMID 21190954)

Aroclor 1221 affects the expression of mRNA:
- Gnrh1 (PMID 11394642)

Interactions in context:
- aroclor 1221 inhibits the reaction [aroclor 1221 results in decreased expression of AR mRNA] (PMID 26620572)
- aroclor 1221 inhibits the reaction [aroclor 1221 results in decreased expression of ESR1 mRNA] (PMID 26620572)
- aroclor 1221 inhibits the reaction [aroclor 1221 results in decreased expression of OPRM1 mRNA] (PMID 26620572)

Effects on cell and tissue processes:
- aroclor 1221 results in increased negative regulation of luteinizing hormone secretion, in Blood, Serum (PMID 37127253)
